dTDP-4-dehydro-2,6-dideoxy-alpha-D-glucose hydro-lyase (dTDP-2,3,6-trideoxy-alpha-D-hexopyranose-forming)
KEGG reaction R08930

## Equation
dTDP-4-oxo-2,6-dideoxy-D-glucose + Reduced ferredoxin + H+ <=> dTDP-4-oxo-2,3,6-trideoxy-D-glucose + H2O + Oxidized ferredoxin

## Compounds
* H2O (C00001, H2O)
* H+ (C00080, H)
* Reduced ferredoxin (C00138)
* Oxidized ferredoxin (C00139)
* dTDP-4-oxo-2,6-dideoxy-D-glucose (C11922, C16H24N2O14P2)
* dTDP-4-oxo-2,3,6-trideoxy-D-glucose (C18032, C16H24N2O13P2)

## Substrate-product pairs
* dTDP-4-oxo-2,6-dideoxy-D-glucose / dTDP-4-oxo-2,3,6-trideoxy-D-glucose (RC00704)

## Pathways
* Polyketide sugar unit biosynthesis (map00523)
* Metabolic pathways (map01100)
* Biosynthesis of secondary metabolites (map01110)
* Biosynthesis of nucleotide sugars (map01250)

## Modules
* dTDP-D-forosamine biosynthesis (M00802)

## Enzymes
* dTDP-4-dehydro-2,6-dideoxy-D-glucose 3-dehydratase (EC 4.2.1.164)

## Orthologs
* dTDP-4-dehydro-2,6-dideoxy-D-glucose 3-dehydratase (spnQ, K13328)
